Graphical abstract
Wnt signaling is boosted during intestinal regeneration by a CD44-positive feedback loop. Romina J. Walter, et al. Cell Death Dis. 2022 Feb;13(2):168. PMC8861016, F8

Since CD44 is a Wnt target gene and a positive modulator of signal transduction of the Wnt pathway, it establishes a positive feedback loop to amplify Wnt signaling in the intestine acting at the level of the signalosome. Removal of Cd44 from the intestinal epithelium leads to decreased Wnt signaling still sufficient in homeostatic conditions but fails to increase Wnt activity as required in the regeneration of the intestinal epithelium after DSS damage.
